Organism: Homo sapiens

Steps in order:

(1) activated human TAK1 phosphorylates MKK3/MKK6
MKK3, MKK6 + 2 ATP => p-S218,T222-MAP2K3, p-S207,T211-MAP2K6 + 2 ADP
Takes place in: cytosol
Catalyst: Activated TAK complexes, protein serine/threonine kinase activity (active unit: p-T184,T187-MAP3K7) (EC 2.7.11.-)
Human MKK3 (MAP2K4) and MKK6 (MAP2K6) are two closely related dual-specificity protein kinases. Both are activated by cellular stress and inflammatory cytokines, and both phosphorylate and activate p38 MAP kinase at its activation site Thr-Gly-Tyr but do not phosphorylate or activate Erk1/2 or SAPK/JNK.
Activation of MKK3 and MKK6 occurs through phosphorylation of serine and threonine residues at the typical Ser-Xaa-Ala-Xaa-Thr motif in their activation loop. Residues involved into these protein kinases activation correspond to human sites Ser189 and Thr193 for MKK3 and Ser207 and Thr211 for MKK6 .
Where:
  MKK3, MKK6 = any of MAP2K3, MAP2K6
  p-S218,T222-MAP2K3, p-S207,T211-MAP2K6 = any of p-S218,T222-MAP2K3, p-S207,T211-MAP2K6
  p-S218,T222-MAP2K3: with O-phospho-L-serine at 218, O-phospho-L-threonine at 222
  p-S207,T211-MAP2K6: with O-phospho-L-serine at 207, O-phospho-L-threonine at 211
  Activated TAK complexes = any of hp-IRAK1:K63polyUboligo-TRAF6:Activated TAK1 complex, PAMP:NOD oligomer:K63-polyUb-RIP2:NEMO:activated TAK1 complex, K63pUb-TRAF6:TAB1:TAB2,TAB3:free pUb:p-T-TAK1, p-IRAK2:K63-linked pUb oligo-TRAF6:free K63-linked pUb:p-TAK1complex
  hp-IRAK1:K63polyUboligo-TRAF6:Activated TAK1 complex = complex of TAK1 complex, hp-IRAK1:3xK63-polyUb-TRAF6:3xUBE2N:UBE2V1
  TAK1 complex = complex of TAB2,TAB3, TAB1, MAP3K7
  TAB2,TAB3 = any of TAB2, TAB3
  hp-IRAK1:3xK63-polyUb-TRAF6:3xUBE2N:UBE2V1 = complex of hp-IRAK1:K63polyUb-TRAF6, 2 K63polyUb-TRAF6, 3 UBE2N:UBE2V1
  hp-IRAK1:K63polyUb-TRAF6 = complex of p-2S,S376,T,T209,T387-IRAK1, K63polyUb-TRAF6
  p-2S,S376,T,T209,T387-IRAK1: with O-phospho-L-threonine at 387, O-phospho-L-serine at 376, O-phospho-L-threonine at 209, 2 x O-phospho-L-serine, O-phospho-L-threonine
  K63polyUb-TRAF6: with ubiquitinylated lysine at 124
  UBE2N:UBE2V1 = complex of UBE2V1, UBE2N(1-152)
  PAMP:NOD oligomer:K63-polyUb-RIP2:NEMO:activated TAK1 complex = complex of TAK1 complex, PAMP:NOD oligomer:K63-polyUb-RIP2:NEMO
  PAMP:NOD oligomer:K63-polyUb-RIP2:NEMO = complex of PAMP:NOD oligomer:K63-Ub-RIP2, IKBKG
  PAMP:NOD oligomer:K63-Ub-RIP2 = complex of PAMP:NOD oligomer, 6 Ub-209-RIPK2
  PAMP:NOD oligomer = any of NOD1:iE-DAP oligomer, MDP:NOD2 oligomer
  NOD1:iE-DAP oligomer = complex of 6 NOD1:iE-DAP
  NOD1:iE-DAP = complex of NOD1, iE-DAP
  iE-DAP = gamma-D-glutamyl-meso-diaminopimelic acid
  MDP:NOD2 oligomer = complex of 6 MDP:NOD2
  MDP:NOD2 = complex of MDP, NOD2
  MDP = muramyl dipeptide
  Ub-209-RIPK2: with ubiquitinylated lysine at 209
  K63pUb-TRAF6:TAB1:TAB2,TAB3:free pUb:p-T-TAK1 = complex of 2 TAB2,TAB3, K63polyUb-TRAF6, 2 TAB1, 2 p-T184,T187-MAP3K7, 2 K63polyUb
  p-T184,T187-MAP3K7: with O-phospho-L-threonine at 184, O-phospho-L-threonine at 187
  p-IRAK2:K63-linked pUb oligo-TRAF6:free K63-linked pUb:p-TAK1complex = complex of p-IRAK2:K63-linked pUb oligo-TRAF6, 3 p-T184,T187-MAP3K7, 3 K63polyUb
  p-IRAK2:K63-linked pUb oligo-TRAF6 = complex of 3 K63polyUb-TRAF6, p-IRAK2
  p-IRAK2: with phosphorylated residue
Evidence (PubMed): 8622669, 16186825, 8533096, 15837794
Follows, from another pathway: Auto phosphorylation of TAK1 bound to p-IRAK2:pUb oligo-TRAF6: free K63 pUb:TAB1:TAB2/TAB3; Phosphorylated TAK1 dissociates from the TLR3 receptor complex; Activation of TAK1 complex bound to activated TLR4 complex
Next: step 2

(2) Phosphorylated MKK3/MKK6 migrates to nucleus
p-S218,T222-MAP2K3, p-S207,T211-MAP2K6 [cytosol] => p-S189,T193-MAP2K3, p-S207,T211-MAP2K6 [nucleoplasm]
The p38 activators MKK3 (MAP2K3) and MKK6 (MAP2K6) were present in both the nucleus and the cytoplasm, consistent with a role in activating p38 in the nucleus.
Where:
  p-S189,T193-MAP2K3, p-S207,T211-MAP2K6 = any of p-S218,T222-MAP2K3, p-S207,T211-MAP2K6
Evidence (PubMed): 9768359, 7535770
Follows, from another pathway: MAP3K5 phosphorylates MKK3 and MKK6
Next: step 3
Leads on, in another pathway, to: MAP2K6 phosphorylates PIP4K2B; Activated human MKK3/MKK6 phosphorylates p38 MAPK complexed with MAPKAPK5

(3) Activated human MKK3/MKK6 phosphorylates p38 MAPK complexed with MAPKAPK2 or MAPKAPK3
2 ATP + p38 MAPK:MAPKAPK2,3 => 2 ADP + p-p38 MAPK: MAPKAPK2,3
Takes place in: nucleoplasm
Catalyst: p-S189,T193-MAP2K3, p-S207,T211-MAP2K6, MAP kinase kinase activity (EC 2.7.12.2)
The MAPK level components of this cascade are p38MAPK-alpha, -beta, -gamma and -sigma. All of those isoforms are activated by phosphorylation of the Thr and Tyr in the Thr-Gly-Tyr motif in their activation loops.
Where:
  p38 MAPK:MAPKAPK2,3 = complex of MAPKAP2,3, MAPK14,MAPK11
  MAPKAP2,3 = any of MAPKAPK2, MAPKAPK3
  MAPK14,MAPK11 = any of MAPK11, MAPK14
  p-p38 MAPK: MAPKAPK2,3 = complex of p-MAPK11/p-MAPK14, MAPKAP2,3
  p-MAPK11/p-MAPK14 = any of p-MAPK11-1, p-T180,Y182-MAPK14
  p-MAPK11-1: with O-phospho-L-threonine at 180, O4'-phospho-L-tyrosine at 182
  p-T180,Y182-MAPK14: with O-phospho-L-threonine at 180, O4'-phospho-L-tyrosine at 182
Evidence (PubMed): 8622669, 7535770
Next: step 4
Leads on, in another pathway, to: Phosphorylated MAPKs phosphorylate ATF-2

(4) Active p38 MAPK phosphorylates MAPKAPK2 or 3
p-p38 MAPK: MAPKAPK2,3 + 3 ATP => 3 ADP + p-p38 MAPK:p-MAPKAPK2/3
Takes place in: nucleoplasm
Catalyst: p-p38 MAPK: MAPKAPK2,3, protein serine/threonine kinase activity (active unit: p-MAPK11/p-MAPK14) (EC 2.7.11.-)
Human p38 MAPK alpha forms a complex with MK2 even when the signaling pathway is not activated. This heterodimer is found mainly in the nucleus. The crystal structure of the unphosphorylated p38alpha-MK2 heterodimer was determined. The C-terminal regulatory domain of MK2 binds in the docking groove of p38 MAPK alpha, and the ATP-binding sites of both kinases are at the heterodimer interface (ter Haar et al. 2007).
Upon activation, p38 MAPK alpha activates MK2 by phosphorylating Thr-222, Ser-272, and Thr-334 (Ben-Levy et al. 1995).
The phosphorylation of MK2 at Thr-334 attenuates the affinity of the binary complex MK2:p38 alpha by an order of magnitude and leads to a large conformational change of an autoinhibitory domain in MK2. This conformational change unmasks not only the MK2 substrate-binding site but also the MK2 nuclear export signal (NES) thus leading to the MK2:p38 alpha translocation from the nucleus to the cytoplasm. Cytoplasmic active MK2 then phosphorylates downstream targets such as the heat-shock protein HSP27 and tristetraprolin (TTP) (Meng et al. 2002, Lukas et al. 2004, White et al. 2007).
MAPKAPK (MAPK-activated protein) kinase 3 (MK3, also known as 3pK) has been identified as the second p38 MAPK-activated kinase that is stimulated by different stresses (McLaughlin et al. 1996; Sithanandam et al. 1996; reviewed in Gaestel 2006). MK3 shows 75% sequence identity to MK2 and, like MK2, is activated by p38 MAPK alpha and p38 MAPK beta. MK3 phosphorylates peptide substrates with kinetic constants similar to MK2 and phosphorylates the same serine residues in HSP27 at the same relative rates as MK2 (Clifton et al. 1996) indicating an identical phosphorylation-site consensus sequence. Hence, it is assumed that its substrate spectrum is either identical to or at least overlapping with MK2.
Where:
  p-p38 MAPK:p-MAPKAPK2/3 = complex of Active MAPKAP kinase, p-MAPK11/p-MAPK14
  Active MAPKAP kinase = any of p-T222,S272,T334-MAPKAPK2, p-S,2T-MAPKAPK3
  p-T222,S272,T334-MAPKAPK2: with O-phospho-L-threonine at 222, O-phospho-L-serine at 272, O-phospho-L-threonine at 334
  p-S,2T-MAPKAPK3: with 2 x O-phospho-L-threonine, O-phospho-L-serine
Evidence (PubMed): 17395714, 17255097, 8774846, 15287722, 8622688, 12171911, 8626550, 8846784
Next: step 5
Leads on, in another pathway, to: p-MAPKAPK3 phosphorylates BMI1

(5) Nuclear export of human p38 MAPK mediated by its substrate MAPKAPK2 or 3
p-p38 MAPK:p-MAPKAPK2/3 [nucleoplasm] => p-p38 MAPK: p-S272,T222,T334-MAPKAPK2, p-S,2T-MAPKAPK3 [cytosol]
p38 MAPK alpha does not have a nuclear export signal (NES) and cannot leave the nucleus by itself, but rather needs to be associated with MAP kinase-activated protein kinase 2 (MAPKAPK2 or MK2). The NES of MAPKAPK2 facilitates the transport of both kinases from the nucleus to the cytoplasm but only after MK2 has been phosphorylated by p38alpha.
p38 MAPK alpha phosphorylates MK2 at Thr222, Ser272, and Thr334. The phosphorylation of Thr334 but not the kinase activity of MK2 has been demonstrated to be critical for the nuclear export of the p38 alpha - MK2 complex. Phosphorylation of Thr334 is believed to induce a conformational change in the complex exposing NES prior to interaction with the leptomycin B-sensitive nuclear export receptor.
Where:
  p-p38 MAPK: p-S272,T222,T334-MAPKAPK2, p-S,2T-MAPKAPK3 = complex of p-p38 MAPK alpha/beta, p-S272,T222,T334-MAPKAPK2, p-S,2T-MAPKAPK3
  p-p38 MAPK alpha/beta = any of p-T180,Y182-MAPK11, p-T180,Y182-MAPK14
  p-T180,Y182-MAPK11: with O-phospho-L-threonine at 180, O4'-phospho-L-tyrosine at 182
  p-S272,T222,T334-MAPKAPK2, p-S,2T-MAPKAPK3 = any of p-MAPKAPK2, p-S,2T-MAPKAPK3
  p-MAPKAPK2: with O-phospho-L-threonine at 222, O-phospho-L-serine at 272, O-phospho-L-threonine at 334
Evidence (PubMed): 12171911, 9768359

Participating genes (19): IKBKG, IRAK1, IRAK2, MAP2K3, MAP2K6, MAP3K7, MAPK11, MAPK14, MAPKAPK2, MAPKAPK3, NOD1, NOD2, RIPK2, TAB1, TAB2, TAB3, TRAF6, UBE2N, UBE2V1

These steps make up the pathway: activated TAK1 mediates p38 MAPK activation
Reactome R-HSA-450302; GO: p38MAPK cascade (GO:0038066)

Part of: MAP kinase activation

p38 mitogen-activated protein kinase (MAPK) belongs to a highly conserved family of serine/threonine protein kinases.
The p38 MAPK-dependent signaling cascade is activated by pro-inflammatory or stressful stimuli such as ultraviolet radiation, oxidative injury, heat shock, cytokines, and other pro-inflammatory stimuli. p38 MAPK exists as four isoforms (alpha, beta, gamma, and delta). Of these, p38alpha and p38beta are ubiquitously expressed while p38gamma and p38delta are differentially expressed depending on tissue type. Each isoform is activated by upstream kinases including MAP kinase kinases (MKK) 3, 4, and 6, which in turn are phosphorylated by activated TAK1 at the typical Ser-Xaa-Ala-Xaa-Thr motif in their activation loops.
Once p38 MAPK is phosphorylated it activates numerous downstream substrates, including MAPK-activated protein kinase-2 and 3 (MAPKAPK-2 or 3) and mitogen and stress-activated kinase-1/2 (MSK1/2). MAPKAPK-2/3 and MSK1/2 function to phosphorylate heat shock protein 27 (HSP27) and cAMP-response element binding protein transcriptional factor, respectively. Other transcription factors, including activating transcription factor 2, Elk, CHOP/GADD153, and myocyte enhancer factor 2, are known to be regulated by these kinases.
Evidence (PubMed): 26988982, 8622669, 8533096, 15837794, 10878576